collagen
Organism: Homo sapiens
Source: HGNC, functional category of intercellular communication
Parent category: ecm

Members (8):
1. COL26A1, COL28A1, COL6A1, COL6A2, COL6A3, COL6A5, COL6A6, COL7A1